MNXR200316: reaction in the MetaNetX namespace

Reaction: 5'-deoxyadenosine (MNXM1103313) + N-acetylphosphinothricyl-L-alanyl-L-leucine (MNXM164950) + cob(III)alamin (MNXM736798) + L-methionine (MNXM738804) = S-adenosyl-L-methionine (MNXM1363767) + N-acetyldemethylphosphinothricyl-L-alanyl-L-leucine (MNXM164947) + Methylcobalamin (MNXM727391)
Mass and charge balanced.

The same reaction in each source database:
- MetaCyc RXN-23828: methylcob(III)alamin + N-acetyldemethylphosphinothricyl-L-alanyl-L-leucine + S-adenosyl-L-methionine => cob(III)alamin + N-acetylphosphinothricyl-L-alanyl-L-leucine + 5'-deoxyadenosine + L-methionine
